Rps27l: innate immunity interactions
Curated in InnateDB. Organism: Mus musculus.

Eed physically associates with Rps27l (physical association). coimmunoprecipitation, stem cell, embryo, PMID 24457600